Phosphatidylethanolamine biosynthesis in Rhodococcus erythropolis (strain PR4 / NBRC 100887)

Class: Phospholipid metabolism

Sub-pathway: phosphatidylethanolamine from CDP-diacylglycerol
Step 2 of 2: Phosphatidylserine decarboxylase proenzyme, gene psd (RER_15170), UniProt C0ZUI0, EC 4.1.1.65
  a 1,2-diacyl-sn-glycero-3-phospho-L-serine + H(+) = a 1,2-diacyl-sn-glycero-3-phosphoethanolamine + CO2 [RHEA:20828]
  Cofactors: pyruvate
  Location: Cell membrane; Peripheral membrane protein
  Evidence for the pathway: by sequence model
